Curated chemical-gene interactions, Comparative Toxicogenomics Database
Organism: Bos taurus

Interactions in context:
- the compound inhibits the reaction [TNF protein results in increased expression of MMP3 mRNA] (PMID 10336562)

Compound: Ibuprofen (MeSH D007052)
